Glt25d1: innate immunity interactions
Curated in InnateDB. Organism: Mus musculus.

Eed interacts with Glt25d1 (physical association). coimmunoprecipitation, stem cell, embryo, PMID 24457600; affinity chromatography technology, PMID 24457600